Organism: Saccharomyces cerevisiae S288C
EC: 6.5.1.3
General function: Involved in RNA ligase (ATP) activity
Specific function: One of the two proteins required for the splicing of precursor tRNA molecules containing introns. The ligation activity require three enzymatic activities:phosphorylation of the 5' terminus of the 3' half-tRNA in the presence of ATP, opening of the 2'3'-cyclic phosphodiester bond of the 5' half-tRNA leaving a 2'-phosphomonoester and ligation of the two tRNA halves in an ATP- dependent reaction

Metabolites
Adenosine monophosphate

Gene Ontology
Function: ATP binding; ligase activity, forming phosphoric ester bonds; RNA ligase (ATP) activity; RNA ligase activity; catalytic activity; ligase activity; binding; nucleoside binding; purine nucleoside binding; adenyl nucleotide binding; adenyl ribonucleotide binding
Process: cellular macromolecule metabolic process; RNA metabolic process; RNA processing; metabolic process; RNA splicing; macromolecule metabolic process; RNA splicing, via endonucleolytic cleavage and ligation; tRNA splicing, via endonucleolytic cleavage and ligation

References
PMID 3277966, PMID 7483841, PMID 8641269, PMID 2207062, PMID 14562106

Protein: tRNA ligase (TRL1, YJL087C, UniProt P09880)